Reaction: 4 a reduced ferredoxin [iron-sulfur] cluster (MNXM169) + 4 H(+) (MNXM1) + canthaxanthin (MNXM3938) + 2 O2 (MNXM735438) = 4 an oxidized ferredoxin [iron-sulfur] cluster (MNXM178) + all-trans-(3S,3'S)-astaxanthin (MNXM4475) + 2 H2O (WATER)
Mass and charge balanced.

The same reaction in each source database:
- MetaCyc: canthaxanthin + 4 a reduced ferredoxin [iron-sulfur] cluster + 2 dioxygen + 4 H+ => (3S,3'S)-astaxanthin + 4 an oxidized ferredoxin [iron-sulfur] cluster + 2 H2O

Names: beta-carotene 3-hydroxylase
EC numbers: 1.14.15.24 (beta-carotene 3-hydroxylase)
Source identifiers: MetaCyc RXN-19151
MetaNetX MNXR164223
